# 104-2 + dTDP-beta-L-rhodinose + dTDP-D-olivose <=> 124-1 + 2 dTDP
KEGG reaction R06662

[Equation]
104-2 + dTDP-beta-L-rhodinose + dTDP-D-olivose <=> 124-1 + 2 dTDP

[Compounds]
dTDP (C00363, C10H16N2O11P2)
dTDP-D-olivose (C11923, C16H26N2O14P2)
104-2 (C12407, C25H24O9)
124-1 (C12409, C37H44O14)
dTDP-beta-L-rhodinose (C12447, C16H26N2O13P2)

[Substrate-product pairs]
dTDP / dTDP-D-olivose (RC00005)
dTDP / dTDP-beta-L-rhodinose (RC00005)
104-2 / 124-1 (RC00049)

[Pathways]
Biosynthesis of type II polyketide products (map01057)
Biosynthesis of secondary metabolites (map01110)

[Orthologs]
glycosyltransferase (urdGT1c, K15938)
glycosyltransferase (urdGT1b, K15939)

[Comment]
multi-step reaction
glycosyltransferase, UrdGT1c+UrdGT1b
